TMPRSS2-ETV5 fusion to transcriptional activation
KEGG network element N00130, Homo sapiens
Type: Variant

## Definition
TMPRSS2-ETV5 => (PLAU,MMP9)

## Steps
1. TMPRSS2-ETV5 (ETV5*) induces expression of (PLAU,MMP9).

## Variants
* 2119v1 (TMPRSS2-ETV5)  TMPRSS2-ETV5 fusion

## Genes
* ETV5; ETS variant 5 (GeneID 2119)
* PLAU; plasminogen activator, urokinase (GeneID 5328)
* MMP9; matrix metallopeptidase 9 (GeneID 4318)

## Network maps
* Prostate cancer (nt06272)
* Transcription (cancer) (nt06240)

## Diseases
* Prostate cancer (H00024)

## References
* Helgeson BE et al. Characterization of TMPRSS2:ETV5 and SLC45A3:ETV5 gene fusions in prostate cancer. Cancer Res 68:73-80 (2008) doi:10.1158/0008-5472.CAN-07-5352
* Kim H et al. Estradiol-ERbeta2 signaling axis confers growth and migration of CRPC cells through TMPRSS2-ETV5 gene fusion. Oncotarget 8:62820-62833 (2017) doi:10.18632/oncotarget.11355
